type I site-specific deoxyribonuclease
EC 3.1.21.3
Class: Hydrolases > Acting on ester bonds > Endodeoxyribonucleases producing 5'-phosphomonoesters
Also called: type I restriction enzyme; deoxyribonuclease (ATP- and S-adenosyl-L-methionine-dependent); restriction-modification system; deoxyribonuclease (adenosine triphosphate-hydrolyzing); adenosine triphosphate-dependent deoxyribonuclease; ATP-dependent DNase; type 1 site-specific deoxyribonuclease

Reaction
Endonucleolytic cleavage of DNA to give random double-stranded fragments with terminal 5'-phosphates
ATP is simultaneously hydrolysed

Comment
This is a large group of enzymes which, together with those now listed as EC 3.1.21.4 (type II site-specific deoxyribonuclease) and EC 3.1.21.5 (type III site-specific deoxyribonuclease), were previously listed separately in sub-subclasses EC 3.1.23 and EC 3.1.24. They have an absolute requirement for ATP (or dATP) and S-adenosyl-L-methionine. They recognize specific short DNA sequences and cleave at sites remote from the recognition sequence. They are multifunctional proteins that also catalyse the reactions of EC 2.1.1.72 [site-specific DNA-methyltransferase (adenine-specific)] and EC 2.1.1.37 [DNA (cytosine-5-)-methyltransferase].

Orthologs
type I restriction enzyme, R subunit (hsdR, K01153): E. coli hsdR
type I restriction enzyme, S subunit (hsdS, K01154): E. coli hsdS

History
EC 3.1.21.3 created 1984 from EC 3.1.23 and EC 3.1.24

References
Roberts RJ. Restriction enzymes and their isoschizomers. Nucleic Acids Res 18 Suppl:2331-65 (1990) PMID:2159140
